Regulated entity: TGFBR1
Type: protein
Organism: Homo sapiens
Identifier: P36897
Protein name: TGF-beta receptor type-1

Curated causal relations that act on it:
- ATP6V1H (V-type proton ATPase subunit H) up-regulates the activity of TGFBR1 by binding.
  Evidence (PMID 29782852; Mus musculus, bone marrow stromal cell): ATP6V1H interacts with TGF-β receptor I and AP-2 complex to regulate the proliferation and differentiation of BMSCs.
- HSP90AA1 (Heat shock protein HSP 90-alpha) up-regulates TGFBR1 by binding.
  Evidence (PMID 18591668; Homo sapiens): The data in fig. 5 suggest that hsp90 specifically interacts with t?RI And t?RII In vitro and in vivo. Coupled with our data showing that loss of hsp90 function decreases t?R Levels and blocks tgf?-Induced smad2/3 activation and transcription, this result suggests that hsp90 controls tgf? Signaling as an essential component for stabilizing t?Rs.
- PPP2R2A (Serine/threonine-protein phosphatase 2A 55 kDa regulatory subunit B alpha isoform) up-regulates TGFBR1 by binding.
  Evidence (PMID 9774674; Homo sapiens): In this report, we show that another WD-40 repeat protein, the B_ subunit of protein phosphatase 2A, associates with the cytoplasmic domain of type I TGF-_ receptors. [...] We therefore conclude that B_ specifically and directly associates with the type I receptor cytoplasmic domain in vitro.
- PPP2R5A (Serine/threonine-protein phosphatase 2A 56 kDa regulatory subunit alpha isoform) up-regulates TGFBR1 by binding.
  Evidence (PMID 9774674; Homo sapiens): In this report, we show that another wd-40 repeat protein, the balpha subunit of protein phosphatase 2a, associates with the cytoplasmic domain of type i tgf-beta receptors..[..] Furthermore, balpha enhances the growth inhibition activity of tgf-beta in a receptor-dependent manner
- TGFB1 (Transforming growth factor beta-1 proprotein) up-regulates TGFBR1 by binding.
  Evidence (PMID 26194464; Homo sapiens): TGF-b ligands bind to TGF-b type II receptor (TbRII), which transphosphorylates and activates TGF-b type I receptor (TbRI).
- TGFB1 (Transforming growth factor beta-1 proprotein) up-regulates the activity of TGFBR1 by binding.
  Evidence (PMID 22326956; Homo sapiens): TGF-beta signaling mediates a wide range of biological activities in development and disease. TGF-beta ligands signal through heterodimeric type I and type II receptors (TGF-beta receptor type I [TbetaRI, also known as ALK5 and TGFBR1] and TbetaRII) that are members of the serine/threonine kinase family.
  Evidence (PMID 22703233; Homo sapiens): TGFbeta signals are transmitted via a cell surface receptor complex consisting of the TGFbeta type I receptor (TbetaRI) and TGFbeta type II receptor (TbetaRII). To initiate signal transduction, TGFbeta binds to TbetaRII, which in turn recruits TbetaRI, leading to the formation of a tetrameric receptor complex.
  Evidence (PMID 22326956; Homo sapiens): In Tgfbr2fl/fl control MEPM cells, radioactive TGF-β2 ligands (12.5 kDa) bind to TβRI (53 kDa), TβRII (70 kDa), and TβRIII (100–200 kDa, highly glycosylated molecule) and form the ligand-receptor complexes of TβRI::TGF-β2 (65.5 kDa), TβRII::TGF-β2 (82.5 kDa), and TβRIII::TGF-β2 (112.5–212.5 kDa)
- TGFB2 (Transforming growth factor beta-2 proprotein) up-regulates TGFBR1 by binding.
  Evidence (PMID 22326956; Homo sapiens): Tgf-? Signaling mediates a wide range of biological activities in development and disease. Tgf-? Ligands signal through heterodimeric type i and type ii receptors (tgf-? Receptor type i [t?RI, also known as alk5 and tgfbr1] and t?RII) that are members of the serine/threonine kinase family.
- UCHL5 (Ubiquitin carboxyl-terminal hydrolase isozyme L5) stabilizes TGFBR1 by binding.
  Evidence (PMID 17052192; Homo sapiens): Smad7 can act as an adaptor able to recruit uch37 to the type i tgf-beta receptor. Consequently, uch37 dramatically up-regulates tgf-beta-dependent gene expression by de-ubiquitinating and stabilizing the type i tgf-beta receptor.
- USP2 (Ubiquitin carboxyl-terminal hydrolase 2) up-regulates the activity of TGFBR1 by deubiquitination at Lys502 (LSQQEGIkM).
  Evidence (PMID 29490279; in vitro): Here, we report the role of USP2a in promoting metastasis by facilitating TGF-β-triggered signaling. USP2a interacts with TGFBR1 and TGFBR2 upon TGF-β stimulation and removes K33-linked polyubiquitin chains from Lys502 of TGFBR1, promoting the recruitment of SMAD2/3. Simultaneously, TGFBR2 phosphorylates Ser207/Ser225 of USP2a, leading to the disassociation of SMAD2/3 from TGFBR1.
- TGFBR2 (TGF-beta receptor type-2) up-regulates the activity of TGFBR1 by phosphorylation at Ser172 (SLDRPFIsEGTTLKD), Thr176 (PFISEGTtLKDLIYD), Thr200 (LPLLVQRtIARTIVL), Thr204 (VQRTIARtIVLQESI).
  Evidence (PMID 8576253; Homo sapiens): Recent studies have revealed that upon TGF-beta binding several serine and threonine residues in the GS domain of TGF-beta type I receptor (T beta R-I) are phosphorylated by TGF-beta type II receptor (T beta R-II) and that the phosphorylation of GS domain is essential for TGF-beta signalingThese observations indicate that serine 172 and threonine 176 of T beta R-I are dispensable for extracellular matrix protein production but essential to the growth inhibition by TGF-beta
  Evidence (PMID 8576253; in vitro): From our present data, it is not easy to deduce the mechanistic significance of serine 172 and threonine 176 of TβR-I in TGF-β signaling. Although it was reported that TGF-β-induced phosphorylation of these residues was not detected in vivo(22), it is still possible that TβR-II may phosphorylate these residues as minor phosphorylation site(s).
  Evidence (PMID 7774578; Neogale vison): The TGF-beta type II receptor (T beta R-II) is a transmembrane serine/threonine kinase that, upon ligand binding, recruits and phosphorylates a second transmembrane kinase, T beta R-I, as a requirement for signal transduction. In contrast to the relatively innocuous nature of single site mutations in the ttsgsgsg sequence, mutation of thr200 or 204 to valine causes marked losses in ligand-induced phosphorylation and signaling.
  Evidence (PMID 7774578; Neogale vison): The tgf-beta type ii receptor (t beta r-ii) is a transmembrane serine/threonine kinase that, upon ligand binding, recruits and phosphorylates a second transmembrane kinase, t beta r-i, as a requirement for signal transduction. In contrast to the relatively innocuous nature of single site mutations in the ttsgsgsg sequence, mutation of thr200 or 204 to valine causes marked losses in ligand-induced phosphorylation and signaling.
- TGFBR2 (TGF-beta receptor type-2) up-regulates TGFBR1 by phosphorylation.
  Evidence (PMID 26194464; Homo sapiens): TGF-b ligands bind to TGF-b type II receptor (TbRII), which transphosphorylates and activates TGF-b type I receptor (TbRI).
- DACT2 (Dapper homolog 2) down-regulates TGFBR1 by binding.
  Evidence (PMID 17197390; Homo sapiens): Here, we provide evidence that unlike dpr1 that modulates wnt signaling, mdpr2 negatively regulates tgf-? Signaling and promotes tgf-? Receptor degradation in lysosomes. these results suggest that mdpr2 interferes with tgf-? By directly binding to and targeting the receptors for lysosomal inhibitor-sensitive degradation.
- FKBP1A (Peptidyl-prolyl cis-trans isomerase FKBP1A) down-regulates the activity of TGFBR1 by binding.
  Evidence (PMID 8756725; Homo sapiens, Mv1Lu cell): Blocking fkbp12/type i receptor interaction with fk506 nonfunctional derivatives enhances the ligand activity, indicating that fkbp12 binding is inhibitory to the signaling pathways of the tgf beta family ligands
- SMAD6 (SMAD family member 6) down-regulates the activity of TGFBR1 by binding.
  Evidence (PMID 20663871; Homo sapiens): The inhibitory Smads (I-Smads), i.e. Smad6 and Smad7, are negative regulators of transforming growth factor-_ (TGF-_) family signaling. I-Smads inhibit TGF-_ family signaling principally through physical interaction with type I receptors (activin receptor-like kinases), so as to compete with receptor-regulated Smads (R-Smads) for activation.
  Evidence (PMID 9892110; Homo sapiens): SMAD6 functions as a negative regulator of the TGFB and BMP signaling pathways by interacting with other SMADs and/or TBRI.
- SMAD7 (SMAD family member 7) down-regulates the activity of TGFBR1 by binding.
  Evidence (PMID 30017632; Homo sapiens): Smad7 inhibits both transforming growth factor β (TGF-β)- and BMP-induced Smad signaling. Smad7 can use both surfaces in its interaction with the ALK-2, -3, and -4 receptors, but only the basic groove is used in the interaction between Smad7 and the TGF-β type I receptor (TβRI, also known as ALK-5).
  Evidence (PMID 20663871; Homo sapiens): The inhibitory Smads (I-Smads), i.e. Smad6 and Smad7, are negative regulators of transforming growth factor-_ (TGF-_) family signaling. I-Smads inhibit TGF-_ family signaling principally through physical interaction with type I receptors (activin receptor-like kinases), so as to compete with receptor-regulated Smads (R-Smads) for activation.
  Evidence (PMID 9892110; Homo sapiens): SMAD7 functions as an antagonist to TGFB by binding to the TBRI and thus inhibiting activation of SMAD2 and SMAD3.
- 452342-67-5 (chemical) down-regulates TGFBR1 by chemical inhibition.
  Evidence (Other; Homo sapiens; Selleck)
  Evidence (PMID 18075500; Homo sapiens, kidney): Gw788388 is a new tgf-beta type i receptor inhibitor with a much improved pharmacokinetic profile compared with sb431542.
- 6-[2-tert-butyl-5-(6-methyl-2-pyridinyl)-1H-imidazol-4-yl]quinoxaline (chemical) down-regulates TGFBR1 by chemical inhibition.
  Evidence (Other; Homo sapiens; Selleck)
- LY-2157299 (chemical) down-regulates TGFBR1 by chemical inhibition.
  Evidence (PMID 18039567; Homo sapiens): Ly2157299, a new type i receptor tgf-beta kinase antagonist, was
  Evidence (Other; Homo sapiens; Selleck)
- SB 431542 (chemical) down-regulates TGFBR1 by chemical inhibition.
  Evidence (Other; Homo sapiens; Selleck)
- SB 505124 (chemical) down-regulates TGFBR1 by chemical inhibition.
  Evidence (Other; Homo sapiens; Selleck)
  Evidence (PMID 14978253; Homo sapiens): Sb-505124 is a selective inhibitor of transforming growth factor-beta type i receptors alk4, alk5, and alk7.
- PPP1CC (Serine/threonine-protein phosphatase PP1-gamma catalytic subunit) down-regulates TGFBR1 by dephosphorylation.
  Evidence (PMID 14718519; Homo sapiens): We found smad7 interacts with growth arrest and dna damage protein, gadd34, a regulatory subunit of the protein phosphatase 1 (pp1) holoenzyme, which subsequently recruits catalytic subunit of pp1 (pp1c) to dephosphorylate t?RI.
- SMURF1 (E3 ubiquitin-protein ligase SMURF1) destabilizes TGFBR1 by polyubiquitination.
  Evidence (PMID 11278251; Chlorocebus aethiops, COS-7 cell): Here we show that Smurf1, an E3 ubiquitin ligase for bone morphogenetic protein-specific Smads, also interacts with Smad7 and induces Smad7 ubiquitination and translocation into the cytoplasm. In addition, Smurf1 associates with TbetaR-I via Smad7, with subsequent enhancement of turnover of TbetaR-I and Smad7.
- SMURF2 (E3 ubiquitin-protein ligase SMURF2) destabilizes TGFBR1 by polyubiquitination.
  Evidence (PMID 11163210; Chlorocebus aethiops, COS-1 cell): Smad7 Recruits Smurf2 to the TGFβ Receptor Complex. Here, we identify Smurf2, a C2-WW-HECT domain ubiquitin ligase and show that Smurf2 associates constitutively with Smad7. Smurf2 is nuclear, but binding to Smad7 induces export and recruitment to the activated TGF beta receptor, where it causes degradation of receptors and Smad7 via proteasomal and lysosomal pathways.
- hsa-let7c-5p (microRNA) represses the expression of TGFBR1 by post transcriptional regulation.
  Evidence (PMID 19841744; Homo sapiens, HuH-7 cell): Let-7c was able to inhibit the expression of both HMGA2 (a known target of let-7c) and TGFBR1 mRNAs. At the protein level, TGFBR1 expression was significantly inhibited by let-7c and the nonspecific effect of the pre-miR negative control was not observed after 72 h.
- SMURF (protein family: SMURF2, SMURF1) down-regulates the activity of TGFBR1 by ubiquitination.
  Evidence (PMID 17317136; Homo sapiens): Recruitment of ww and hect domain e3-ubiquitin ligases smurf1 and 2 to induce type i receptor ubiquitination and subsequent receptor degradation
- SMURF1 (E3 ubiquitin-protein ligase SMURF1) down-regulates the activity of TGFBR1 by ubiquitination.
  Evidence (PMID 17317136; Homo sapiens): Recruitment of WW and HECT domain E3-ubiquitin ligases Smurf1 and 2 to induce type I receptor ubiquitination and subsequent receptor degradation;
- SMURF2 (E3 ubiquitin-protein ligase SMURF2) down-regulates the activity of TGFBR1 by ubiquitination.
  Evidence (PMID 11163210; Homo sapiens): Smurf2 is nuclear, but binding to Smad7 induces export and recruitment to the activated TGF beta receptor, where it causes degradation of receptors and Smad7 via proteasomal and lysosomal pathways.
  Evidence (PMID 17317136; Homo sapiens): Recruitment of ww and hect domain e3-ubiquitin ligases smurf1 and 2 to induce type i receptor ubiquitination and subsequent receptor degradation;
- WWP1 (NEDD4-like E3 ubiquitin-protein ligase WWP1) down-regulates TGFBR1 by ubiquitination.
  Evidence (PMID 15221015; Homo sapiens): Similar to smurfs, wwp1 associated with smad7 and induced its nuclear export, and enhanced binding of smad7 to tgf-beta type i receptor to cause ubiquitination and degradation of the receptor. Consistent with these results, wwp1 inhibited phosphorylation of smad2 induced by tgf-beta. Wwp1 thus negatively regulates tgf-beta signaling in cooperation with smad7